Glyburide
Sus scrofa, Comparative Toxicogenomics Database, MeSH D005905

Interactions in context:
- Glyburide inhibits the reaction [Carvedilol results in decreased expression of EDN1 protein] (PMID 18840580)
